Pathway figure: A network of diverse regulatory inputs controls RovA transcriptional output in Yersinia
Paper: Environmental Regulation of Yersinia Pathophysiology. Shiyun Chen, et al. Front Cell Infect Microbiol. 2016;6:25. PMC4773443, Figure 3
Text mining of the figure suggests these Homo sapiens genes: SCARA3, CRP, MUC7

Caption: A network of diverse regulatory inputs controls RovA transcriptional output in Yersinia. Available RovA is strictly controlled by cascade regulation at both the transcriptional and post-transcriptional levels in response to multiple environmental cues. The strongest influence on RovA production is through two opposing pathways. The first is an auto amplification loop, which in turn is responsive to thermo-regulated proteolysis of RovA by ClpXP and Lon proteases. The second is via RovM that is principally mediated by the prominent Csr and Crp pathways responsive to carbon and glucose availability. Other regulatory pathways are known, but the extent to which they alter RovM or RovA levels is less clear. In the diagram, induction of RovA expression is indicated by an arrow, while repression is indicated by a blunted line. For simplicity, information concerning whether the pathway is direct or indirect has been omitted on the basis that this is not always defined.
